L-threonine biosynthesis in Methanococcus maripaludis (strain DSM 14266 / JCM 13030 / NBRC 101832 / S2 / LL)

Class: Amino-acid biosynthesis

Sub-pathway: L-threonine from L-aspartate
Step 4 of 5: Homoserine kinase, gene thrB (MMP0295), UniProt Q6M0H5, EC 2.7.1.39
  L-homoserine + ATP = O-phospho-L-homoserine + ADP + H(+) [RHEA:13985] PMID:19761441
  Location: Cytoplasm
  Function: Catalyzes the ATP-dependent phosphorylation of L-homoserine to L-homoserine phosphate.
  Evidence for the pathway: by sequence model
